Reaction: H2O + Thr-Ser-Ala-Val-Leu-Gln-4-nitroanilide <-> 4-Nitroaniline + Thr-Ser-Ala-Val-Leu-Gln (SABIO-RK)

Middle East respiratory syndrome-related coronavirus: SARS coronavirus main proteinase (EC 3.4.22.69), 1a (K9N638), rep (K9N7C7), rep (K9N7C7), 1a (K9N638). Source: Critical Assessment of the Important Residues Involved in the Dimerization and Catalysis of MERS Coronavirus Main Protease (PMID 26658006).
  Thr-Ser-Ala-Val-Leu-Gln-4-nitroanilide + H2O => 4-Nitroaniline + Thr-Ser-Ala-Val-Leu-Gln; rate law Hill Cooperativity; recombinant; pH 7.6, 30 °C; concentration(unknown compound) 3e-07 M, kcat 2.33 ± 0.13 s^-1, concentration(Thr-Ser-Ala-Val-Leu-Gln-4-nitroanilide) 2.5e-05 to 0.0012 M, Hill coefficient(Thr-Ser-Ala-Val-Leu-Gln-4-nitroanilide) 1.8 ± 0.04
Middle East respiratory syndrome-related coronavirus: SARS coronavirus main proteinase (EC 3.4.22.69), rep (K9N7C7), 1a (K9N638), rep (K9N7C7), 1a (K9N638). Source: Critical Assessment of the Important Residues Involved in the Dimerization and Catalysis of MERS Coronavirus Main Protease (PMID 26658006).
  H2O + Thr-Ser-Ala-Val-Leu-Gln-4-nitroanilide => 4-Nitroaniline + Thr-Ser-Ala-Val-Leu-Gln
  H2O + Thr-Ser-Ala-Val-Leu-Gln-4-nitroanilide => Thr-Ser-Ala-Val-Leu-Gln + 4-Nitroaniline
  Thr-Ser-Ala-Val-Leu-Gln-4-nitroanilide + H2O => 4-Nitroaniline + Thr-Ser-Ala-Val-Leu-Gln
  values for mutant Mpro (M298R), pH 7.6, 30.0 °C: Km(Thr-Ser-Ala-Val-Leu-Gln-4-nitroanilide) 0.000181 M, kcat(Thr-Ser-Ala-Val-Leu-Gln-4-nitroanilide) 7.91 s^-1
  values for mutant Mpro (T126S/M298R), pH 7.6, 30.0 °C: Km(Thr-Ser-Ala-Val-Leu-Gln-4-nitroanilide) 0.0004194 M, kcat(Thr-Ser-Ala-Val-Leu-Gln-4-nitroanilide) 4.63 s^-1
SARS coronavirus: SARS coronavirus main proteinase (EC 3.4.22.69), 1a (P0C6U8), rep (P0C6X7). Source: Mutation of Glu-166 blocks the substrate- induced dimerization of SARS coronavirus main protease (PMID 20371333).
  H2O + Thr-Ser-Ala-Val-Leu-Gln-4-nitroanilide => Thr-Ser-Ala-Val-Leu-Gln + 4-Nitroaniline
  H2O + Thr-Ser-Ala-Val-Leu-Gln-4-nitroanilide => 4-Nitroaniline + Thr-Ser-Ala-Val-Leu-Gln
  Thr-Ser-Ala-Val-Leu-Gln-4-nitroanilide + H2O => 4-Nitroaniline + Thr-Ser-Ala-Val-Leu-Gln
  Thr-Ser-Ala-Val-Leu-Gln-4-nitroanilide + H2O => Thr-Ser-Ala-Val-Leu-Gln + 4-Nitroaniline; recombinant; pH 7.6, 30 °C; concentration(Thr-Ser-Ala-Val-Leu-Gln-4-nitroanilide) 0.0006 M, Kd(unknown compound) 8e-07 ± 4e-07 M, concentration(unknown compound) 0 to 2e-06 M, kcat 1.4 ± 0.2 s^-1
  Thr-Ser-Ala-Val-Leu-Gln-4-nitroanilide + H2O => Thr-Ser-Ala-Val-Leu-Gln + 4-Nitroaniline
SARS coronavirus: SARS coronavirus main proteinase (EC 3.4.22.69), rep (P0C6X7), 1a (P0C6U8). Source: Mutation of Glu-166 blocks the substrate- induced dimerization of SARS coronavirus main protease (PMID 20371333).
  Thr-Ser-Ala-Val-Leu-Gln-4-nitroanilide + H2O => 4-Nitroaniline + Thr-Ser-Ala-Val-Leu-Gln; rate law Michaelis-Menten; recombinant; pH 7.6, 30 °C; concentration(unknown compound) 1e-06 M, Km(Thr-Ser-Ala-Val-Leu-Gln-4-nitroanilide) 0.0002226 ± 1.9e-05 M, concentration(Thr-Ser-Ala-Val-Leu-Gln-4-nitroanilide) 5e-06 to 0.00095 M, kcat 0.63 ± 0.02 s^-1, kcat/Km(Thr-Ser-Ala-Val-Leu-Gln-4-nitroanilide) 2830 ± 303 M^-1 s^-1
  Thr-Ser-Ala-Val-Leu-Gln-4-nitroanilide + H2O => Thr-Ser-Ala-Val-Leu-Gln + 4-Nitroaniline
SARS coronavirus: SARS coronavirus main proteinase (EC 3.4.22.69), rep (P0C6X7), 1a (P0C6U8). Source: Critical Assessment of the Important Residues Involved in the Dimerization and Catalysis of MERS Coronavirus Main Protease (PMID 26658006).
  Thr-Ser-Ala-Val-Leu-Gln-4-nitroanilide + H2O => 4-Nitroaniline + Thr-Ser-Ala-Val-Leu-Gln; rate law Michaelis-Menten; recombinant; pH 7.6, 30 °C; concentration(unknown compound) 1.1e-06 M, Km(Thr-Ser-Ala-Val-Leu-Gln-4-nitroanilide) 0.00089 ± 0.00013 M, concentration(Thr-Ser-Ala-Val-Leu-Gln-4-nitroanilide) 2.5e-05 to 0.0012 M, kcat 2.11 ± 0.15 s^-1
SARS coronavirus: SARS coronavirus main proteinase (EC 3.4.22.69), rep (P0C6X7), 1a (P0C6U8). Source: Conformational Flexibility of a Short Loop near the Active Site of the SARS-3CLpro is Essential to Maintain Catalytic Activity (PMID 26879383).
  H2O + Thr-Ser-Ala-Val-Leu-Gln-4-nitroanilide => Thr-Ser-Ala-Val-Leu-Gln + 4-Nitroaniline
  values for mutant 3CLpro (G11A/L141T/R298A/Q299A) (aa 3241-3546), pH 7.4, 37.0 °C: Km(Thr-Ser-Ala-Val-Leu-Gln-4-nitroanilide) 0.00068 M, kcat(Thr-Ser-Ala-Val-Leu-Gln-4-nitroanilide) 0.0015 s^-1